MNXR168641: reaction in the MetaNetX namespace

Reaction: 2-(5Z,8Z,11Z,14Z-eicosatetraenoyl)-glycerol (MNXM1167) + 2 O2 (MNXM735438) = 2-glyceryl-prostaglandin G2 (MNXM146062)
Mass and charge balanced.
Compounds:
- 2-(5Z,8Z,11Z,14Z-eicosatetraenoyl)-glycerol (MNXM1167; chebi:52392), C23H38O4, charge 0, SMILES CCCCC/C=C\C/C=C\C/C=C\C/C=C\CCCC(=O)OC(CO)CO
- O2 (MNXM735438; chebi:15379), O2, charge 0, SMILES O=O
- 2-glyceryl-prostaglandin G2 (MNXM146062; chebi:85165), C23H38O8, charge 0, SMILES CCCCC[C@@H](/C=C/[C@@H]1[C@@H](C/C=C\CCCC(=O)OC(CO)CO)[C@@H]2C[C@H]1OO2)OO

The same reaction in each source database:
- Rhea 45288: 2-(5Z,8Z,11Z,14Z-eicosatetraenoyl)-glycerol + 2 O2 = 2-glyceryl-prostaglandin G2
